One subsystem of hanpo-GEM, a genome-scale metabolic model of Ogataea polymorpha: 54 reactions and 34 genes.

reaction | equation | compartment | EC | gene rule | PMID
2-methylcitrate synthase | H2O + oxaloacetate + propionyl-CoA → 2-methylcitrate + CoA + H+ | mitochondrion | 2.3.3.1 | Hanpo2_16058 | 16332871
2-oxo-4-methyl-3-carboxypentanoate decarboxylation | (2S)-2-isopropyl-3-oxosuccinate + H+ → 4-methyl-2-oxopentanoate + CO2 | mitochondrion | 2.6.1.42 | Hanpo2_15169 | -
leucine transaminase | 2-oxoglutarate + L-leucine ⇌ 4-methyl-2-oxopentanoate + L-glutamate | mitochondrion | 2.6.1.42 | Hanpo2_15169 | 8798704
acteylornithine transaminase | 2-acetamido-5-oxopentanoate + L-glutamate → 2-oxoglutarate + N(2)-acetyl-L-ornithine | mitochondrion | 2.6.1.11 | Hanpo2_97907 | -
isoleucine transaminase | 2-oxoglutarate + L-isoleucine ⇌ (S)-3-methyl-2-oxopentanoate + L-glutamate | mitochondrion | 2.6.1.42 | Hanpo2_15169 | 8798704
aspartate transaminase | L-glutamate + oxaloacetate → 2-oxoglutarate + L-aspartate | mitochondrion | 2.6.1.1 | Hanpo2_15884 or Hanpo2_96725 | 1482685
L-alanine transaminase | 2-oxoglutarate + L-alanine ⇌ L-glutamate + pyruvate | mitochondrion | 2.6.1.2 | Hanpo2_13274 | -
N-acteylglutamate synthase | acetyl-CoA + L-glutamate ⇌ CoA + H+ + N-acetyl-L-glutamate | mitochondrion | 2.3.1.1, 2.3.1.35 | Hanpo2_93702 | -
acetylglutamate kinase | ATP + N-acetyl-L-glutamate → ADP + N-acetyl-L-gamma-glutamyl phosphate | mitochondrion | 1.2.1.38, 2.7.2.8 | Hanpo2_16445 | -
N-acetyl-g-glutamyl-phosphate reductase | H+ + N-acetyl-L-gamma-glutamyl phosphate + NADPH → 2-acetamido-5-oxopentanoate + NADP(+) + phosphate | mitochondrion | 1.2.1.38, 2.7.2.8 | Hanpo2_16445 | -
isocitrate dehydrogenase | isocitrate + NADP(+) → 2-oxoglutarate + CO2 + NADPH | mitochondrion | 1.1.1.42 | Hanpo2_16487 or Hanpo2_75230 | 1989987, 8099357
L-erythro-4-hydroxyglutamate:2-oxoglutarate aminotransferase | 2-oxoglutarate + erythro-4-hydroxy-L-glutamic acid → 4-hydroxy-2-oxoglutarate + L-glutamate | mitochondrion | 2.6.1.1 | Hanpo2_15884 or Hanpo2_96725 | -
ornithine transacetylase | L-glutamate + N(2)-acetyl-L-ornithine → N-acetyl-L-glutamate + ornithine | mitochondrion | 2.3.1.1, 2.3.1.35 | Hanpo2_93702 | -
valine transaminase, mitochondiral | 2-oxoglutarate + L-valine ⇌ 3-methyl-2-oxobutanoate + L-glutamate | mitochondrion | 2.6.1.42 | Hanpo2_15169 | 9748245
2-isopropylmalate synthase | 3-methyl-2-oxobutanoate + acetyl-CoA + H2O → 2-isopropylmalate + CoA + H+ | mitochondrion | 2.3.3.13 | Hanpo2_17174 or Hanpo2_95776 | 6090272
homocitrate synthase | 2-oxoglutarate + acetyl-CoA + H2O → CoA + H+ + homocitrate | mitochondrion | 2.3.3.14 | Hanpo2_17183 or Hanpo2_84565 | -
2-methylcitrate dehydratase | homocitrate ⇌ but-1-ene-1,2,4-tricarboxylic acid + H2O | mitochondrion | 4.2.1.36 | Hanpo2_91171 | 5908136
homoacontinate hydratase | but-1-ene-1,2,4-tricarboxylic acid + H2O ⇌ homoisocitrate | mitochondrion | 4.2.1.36 | Hanpo2_17490 or Hanpo2_86856 or Hanpo2_91171 | 2507177
homoisocitrate dehydrogenase | homoisocitrate + NAD → 2-oxoadipic acid + CO2 + H+ + NADH | mitochondrion | 1.1.1.87 | Hanpo2_17429 or Hanpo2_92893 or Hanpo2_95351 | 10714900
2-aceto-2-hydroxybutanoate synthase | 2-oxobutanoate + H+ + pyruvate → (S)-2-acetyl-2-hydroxybutanoate + CO2 | mitochondrion | 2.2.1.6 | (Hanpo2_15610 and Hanpo2_15448) or Hanpo2_15448 | 8972574
ketol-acid reductoisomerase (2-aceto-2-hydroxybutanoate) | (S)-2-acetyl-2-hydroxybutanoate + H+ + NADPH → (2R,3R)-2,3-dihydroxy-3-methylpentanoate + NADP(+) | mitochondrion | 1.1.1.86 | Hanpo2_44799 | 3027658
dihydroxy-acid dehydratase (2,3-dihydroxy-3-methylpentanoate) | (2R,3R)-2,3-dihydroxy-3-methylpentanoate → (S)-3-methyl-2-oxopentanoate + H2O | mitochondrion | 4.2.1.9 | Hanpo2_103051 | 14576278
acetolactate synthase | H+ + 2 pyruvate → 2-acetyllactic acid + CO2 | mitochondrion | 2.2.1.6 | (Hanpo2_15610 and Hanpo2_15448) or Hanpo2_15448 | 8972574
acetohydroxy acid isomeroreductase | 2-acetyllactic acid + H+ + NADPH → (R)-2,3-dihydroxy-3-methylbutanoate + NADP(+) | mitochondrion | 1.1.1.86 | Hanpo2_44799 | 8972574
dihydroxy-acid dehydratase (2,3-dihydroxy-3-methylbutanoate) | (R)-2,3-dihydroxy-3-methylbutanoate → 3-methyl-2-oxobutanoate + H2O | mitochondrion | 4.2.1.9 | Hanpo2_103051 | 14576278
3-isopropylmalate dehydratase | (2R,3S)-3-isopropylmalate ⇌ 2-isopropylmaleic acid + H2O | cytoplasm | 4.2.1.33 | Hanpo2_81353 | 3071717
2-isopropylmalate hydratase | 2-isopropylmaleic acid + H2O ⇌ 2-isopropylmalate | cytoplasm | 4.2.1.33 | Hanpo2_81353 | 3071717
3-isopropylmalate dehydrogenase | (2R,3S)-3-isopropylmalate + NAD → (2S)-2-isopropyl-3-oxosuccinate + H+ + NADH | cytoplasm | 1.1.1.85 | Hanpo2_17429 | 6297759
2-oxo-4-methyl-3-carboxypentanoate decarboxylation | (2S)-2-isopropyl-3-oxosuccinate + H+ → 4-methyl-2-oxopentanoate + CO2 | cytoplasm | 2.6.1.42 | Hanpo2_15169 | -
leucine transaminase | 2-oxoglutarate + L-leucine ⇌ 4-methyl-2-oxopentanoate + L-glutamate | cytoplasm | 2.6.1.42 | Hanpo2_15169 | 9748245
2-aminoadipate transaminase | 2-oxoadipic acid + L-glutamate ⇌ 2-oxoglutarate + L-2-aminoadipate | cytoplasm | 2.6.1.39, 2.6.1.57, 2.6.1.7 | Hanpo2_100208 or Hanpo2_15646 or Hanpo2_17449 or Hanpo2_81781 or Hanpo2_98096 | 10714900, 19342587
aspartate transaminase | 2-oxoglutarate + L-aspartate ⇌ L-glutamate + oxaloacetate | cytoplasm | 2.6.1.1 | Hanpo2_15884 or Hanpo2_96725 | 1859361
isoleucine transaminase | 2-oxoglutarate + L-isoleucine ⇌ (S)-3-methyl-2-oxopentanoate + L-glutamate | cytoplasm | 2.6.1.42 | Hanpo2_15169 | 8798704
phenylalanine transaminase | 2-oxoglutarate + L-phenylalanine ⇌ keto-phenylpyruvate + L-glutamate | cytoplasm | 2.6.1.39, 2.6.1.57 | Hanpo2_17449 or Hanpo2_98096 or OLD_rhto_RHTO_01136 | 9491082, 9491083
tyrosine transaminase | 3-(4-hydroxyphenyl)pyruvate + L-glutamate ⇌ 2-oxoglutarate + L-tyrosine | cytoplasm | 2.6.1.39, 2.6.1.57 | Hanpo2_17449 or Hanpo2_98096 or OLD_rhto_RHTO_01136 | 9491082, 9491083
isocitrate dehydrogenase (NADP) | isocitrate + NADP(+) ⇌ 2-oxoglutarate + CO2 + NADPH | cytoplasm | 1.1.1.42 | Hanpo2_16487 or Hanpo2_75230 | 9175438
L-erythro-4-hydroxyglutamate:2-oxoglutarate aminotransferase | 2-oxoglutarate + erythro-4-hydroxy-L-glutamic acid → 4-hydroxy-2-oxoglutarate + L-glutamate | cytoplasm | 2.6.1.1 | Hanpo2_15884 or Hanpo2_96725 | -
valine transaminase | 2-oxoglutarate + L-valine ⇌ 3-methyl-2-oxobutanoate + L-glutamate | cytoplasm | 2.6.1.42 | Hanpo2_15169 | 9748245
2-isopropylmalate synthase | 3-methyl-2-oxobutanoate + acetyl-CoA + H2O → 2-isopropylmalate + CoA + H+ | cytoplasm | 2.3.3.13 | Hanpo2_17174 or Hanpo2_95776 | 6090272
tryptophan transaminase | 2-oxoglutarate + L-tryptophan → indole-3-pyruvate + L-glutamate | cytoplasm | 2.6.1.39, 2.6.1.57 | Hanpo2_17449 or Hanpo2_98096 or OLD_rhto_RHTO_01136 | 9491082, 9491083
aspartate kinase | ATP + L-aspartate → 4-phospho-L-aspartate + ADP | cytoplasm | 2.7.2.4 | Hanpo2_76258 | 9315655
aspartate-semialdehyde dehydrogenase | 4-phospho-L-aspartate + H+ + NADPH → L-aspartate 4-semialdehyde + NADP(+) + phosphate | cytoplasm | 1.2.1.11 | Hanpo2_17263 | 2570346
citrate synthase | acetyl-CoA + H2O + oxaloacetate → citrate + CoA + H+ | mitochondrion | 2.3.3.1 | Hanpo2_16058 | 9140965
citrate to cis-aconitate(3-) | citrate ⇌ cis-aconitate + H2O | mitochondrion | 4.2.1.3 | Hanpo2_17490 or Hanpo2_86856 | 21623372
cis-aconitate(3-) to isocitrate | cis-aconitate + H2O ⇌ isocitrate | mitochondrion | 4.2.1.3 | Hanpo2_17490 or Hanpo2_86856 | 21623372
isocitrate dehydrogenase (NAD+) | isocitrate + NAD → 2-oxoglutarate + CO2 + NADH | mitochondrion | 1.1.1.41 | (Hanpo2_48849 or Hanpo2_92893) and (Hanpo2_48849 or Hanpo2_92893 or Hanpo2_95351) | 1644826
citrate to cis-aconitate(3-), cytoplasmic | citrate ⇌ cis-aconitate + H2O | cytoplasm | 4.2.1.3 | Hanpo2_17490 or Hanpo2_86856 | 15975908
cis-aconitate(3-) to isocitrate | cis-aconitate + H2O ⇌ isocitrate | cytoplasm | 4.2.1.3 | Hanpo2_17490 or Hanpo2_86856 | 15975908
homocitrate synthase | 2-oxoglutarate + acetyl-CoA + H2O → CoA + H+ + homocitrate | nucleus | 2.3.3.14 | Hanpo2_17183 or Hanpo2_84565 | -
isocitrate dehydrogenase (NADP+), peroxisomal | isocitrate + NADP(+) → 2-oxoglutarate + CO2 + NADPH | peroxisome | 1.1.1.42 | Hanpo2_16487 or Hanpo2_75230 | 9175438
aspartate transaminase | 2-oxoglutarate + L-aspartate ⇌ L-glutamate + oxaloacetate | peroxisome | 2.6.1.1 | Hanpo2_15884 or Hanpo2_96725 | 9288922
tyrosine transaminase | 3-(4-hydroxyphenyl)pyruvate + L-glutamate → 2-oxoglutarate + L-tyrosine | peroxisome | 2.6.1.1 | Hanpo2_15884 or Hanpo2_96725 | -
L-erythro-4-hydroxyglutamate:2-oxoglutarate aminotransferase | 2-oxoglutarate + erythro-4-hydroxy-L-glutamic acid → 4-hydroxy-2-oxoglutarate + L-glutamate | peroxisome | 2.6.1.1 | Hanpo2_15884 or Hanpo2_96725 | -
citrate synthase, peroxisomal | acetyl-CoA + H2O + oxaloacetate → citrate + CoA + H+ | peroxisome | 2.3.3.16 | Hanpo2_16058 | 10587442

Genes: Hanpo2_15610, Hanpo2_15448, Hanpo2_100208, Hanpo2_15646, Hanpo2_17449, Hanpo2_81781, Hanpo2_98096, Hanpo2_81353, Hanpo2_17174, Hanpo2_95776, Hanpo2_91171, Hanpo2_16058, Hanpo2_15169, Hanpo2_17429, Hanpo2_44799, Hanpo2_16445, Hanpo2_97907, Hanpo2_76258, Hanpo2_15884, Hanpo2_96725, Hanpo2_17263, Hanpo2_17490, Hanpo2_86856, Hanpo2_103051, Hanpo2_17183, Hanpo2_84565, Hanpo2_92893, Hanpo2_95351, Hanpo2_48849, Hanpo2_16487, Hanpo2_75230, Hanpo2_13274, Hanpo2_93702, OLD_rhto_RHTO_01136

Subsystem: 2-Oxocarboxylic acid metabolism